# Shikimate kinase (gene AROK, UniProt Q1JL88, HMDBP12911); also called SK

Organism: Streptococcus pyogenes MGAS9429
EC: 2.7.1.71
Specific function: Catalyzes the specific phosphorylation of the 3-hydroxyl group of shikimic acid using ATP as a cosubstrate.
Domains: SKI (PF01202)

## Pathways
Biosynthesis of amino acids (map01230); Biosynthesis of secondary metabolites (map01110); chorismate biosynthesis; Phenylalanine, tyrosine and tryptophan biosynthesis (map00400)

## Associated metabolites
D-Erythrose

## Gene Ontology
Biological process: cellular amino acid biosynthetic process; aromatic amino acid family biosynthetic process; chorismate biosynthetic process
Cellular component: cytoplasm
Molecular function: magnesium ion binding; ATP binding; shikimate kinase activity

## References
PMID 16636287